2-Acyl-sn-glycero-3-phosphoethanolamine (n-C16:0) (cpd15339) in ModelSEED biochemistry

formula C21H44NO7P, charge 0, mass 453.0

Synonyms: 2-Acyl-sn-glycero-3-phosphoethanolamine hexadecanoyl

BiGG 2agpe160

Formed in:
- 2-Acyl-sn-glycero-3-phosphoethanolamine (n-C16:0) [outside] <=> 2-Acyl-sn-glycero-3-phosphoethanolamine (n-C16:0) [inside] (rxn07942)
- applipoprotein + phosphatidylethanolamine dihexadecanoyl <=> H+ + Lipoprotein + 2-Acyl-sn-glycero-3-phosphoethanolamine (n-C16:0) (rxn08119)
- H2O + phosphatidylethanolamine dihexadecanoyl <=> H+ + Palmitate + 2-Acyl-sn-glycero-3-phosphoethanolamine (n-C16:0) (rxn09133, EC 3.1.1.32)
Consumed in:
- ATP + Palmitate + 2-Acyl-sn-glycero-3-phosphoethanolamine (n-C16:0) <=> PPi + AMP + phosphatidylethanolamine dihexadecanoyl (rxn07949, EC 2.3.1.40)
- 2-Acyl-sn-glycero-3-phosphoethanolamine (n-C16:0) + Phosphatidylglycerol dihexadecanoyl <=> Glycerophosphoethanolamine + acyl phosphatidylglycerol hexadecanoyl (rxn08827)
- H2O + 2-Acyl-sn-glycero-3-phosphoethanolamine (n-C16:0) <=> H+ + Palmitate + Glycerophosphoethanolamine (rxn08841, EC 3.1.1.5)